One subsystem of OptFlux repository model AraGEM, a genome-scale metabolic model of Arabidopsis thaliana: 2 reactions.

- ADP_c [cytosol] ⇌ ADP_m [mitochondrion]. TCM12, no gene assigned.
- ADP_c [cytosol] ⇌ ADP_p [plastid]. TCP21, no gene assigned.

Subsystem: ADP transporter